GDP-L-fucose biosynthesis via de novo pathway: steps and enzymes across species

Class: Nucleotide-sugar biosynthesis. Curated in 20 organisms.

Sub-pathway: GDP-L-fucose from GDP-alpha-D-mannose
Step 1 of 2:
- GDP-mannose 4,6-dehydratase (EC 4.2.1.47), 10 proteins: GDP-alpha-D-mannose = GDP-4-dehydro-alpha-D-rhamnose + H2O
- GDP-mannose 4,6 dehydratase (EC 4.2.1.47), 4 proteins: GDP-alpha-D-mannose = GDP-4-dehydro-alpha-D-rhamnose + H2O
- GDP-mannose 4,6 dehydratase 1 (EC 4.2.1.47), 3 proteins: GDP-alpha-D-mannose = GDP-4-dehydro-alpha-D-rhamnose + H2O
- GDP-mannose 4,6 dehydratase 2 (EC 4.2.1.47), 2 proteins: GDP-alpha-D-mannose = GDP-4-dehydro-alpha-D-rhamnose + H2O
Step 2 of 2:
- GDP-L-fucose synthase (EC 1.1.1.271), 9 proteins: GDP-beta-L-fucose + NADP(+) = GDP-4-dehydro-alpha-D-rhamnose + NADPH + H(+)
- Putative GDP-L-fucose synthase 2 (EC 1.1.1.271), 2 proteins: GDP-beta-L-fucose + NADP(+) = GDP-4-dehydro-alpha-D-rhamnose + NADPH + H(+)
- GDP-L-fucose synthase 1 (EC 1.1.1.271), 1 protein: GDP-beta-L-fucose + NADP(+) = GDP-4-dehydro-alpha-D-rhamnose + NADPH + H(+)
- Probable GDP-L-fucose synthase 1 (EC 1.1.1.271), 1 protein: GDP-beta-L-fucose + NADP(+) = GDP-4-dehydro-alpha-D-rhamnose + NADPH + H(+)
- Probable GDP-L-fucose synthase (EC 1.1.1.271), 1 protein: GDP-beta-L-fucose + NADP(+) = GDP-4-dehydro-alpha-D-rhamnose + NADPH + H(+)
